EC 3.1.3.48: protein-tyrosine-phosphatase (BRENDA) (part 24 of 26)
Reaction: [a protein]-tyrosine phosphate + H2O = [a protein]-tyrosine + phosphate

Protein in Bdellovibrio bacteriovorus: Bd1204 (Q6MNP0) [Gruninger 2014]
Substrates and products in Bdellovibrio bacteriovorus: 1-naphthyl phosphate + H2O -> ? [Gruninger 2014]; 4-nitrophenyl phosphate + H2O -> 4-nitrophenol + phosphate [Gruninger 2014]; ADP + H2O -> ? [Gruninger 2014]; ATP + H2O -> ? [Gruninger 2014]; D-fructose 1,6-diphosphate + H2O -> ? [Gruninger 2014]; inositol hexakisphosphate + H2O -> ? (highest activity) [Gruninger 2014]; the enzyme does not display catalytic activity against some common protein tyrosine phosphatase substrates (O-nitrophenyl beta-D-galactopyranoside, O-phospho-L-threonine, D-fructose 6-phosphate, D-ribose 5-phosphate, D-glucose 6-phosphate, D-glucose 1-phosphate) but is highly specific for hydrolysis of phosphomonoester bonds of inositol hexakisphosphate [Gruninger 2014]; O-phospho-L-tyrosine + H2O -> ? [Gruninger 2014]; phenolphthalein diphosphate + H2O -> ? [Gruninger 2014]
KM in Bdellovibrio bacteriovorus: 0.574 mM for Inositol hexakisphosphate (in 2 mM phytate in 50 mM sodium acetate pH 4.0, at 50°C) [Gruninger 2014]
kcat in Bdellovibrio bacteriovorus: 124 s-1 for Inositol hexakisphosphate (in 2 mM phytate in 50 mM sodium acetate pH 4.0, at 50°C) [Gruninger 2014]
Specific activity in Bdellovibrio bacteriovorus: 0.041 µmol/min/mg (using O-phospho-L-tyrosine as substrate, in 2 mM phytate in 50 mM sodium acetate pH 4.0, at 50°C) [Gruninger 2014]; 0.073 µmol/min/mg (using ADP as substrate, in 2 mM phytate in 50 mM sodium acetate pH 4.0, at 50°C) [Gruninger 2014]; 0.093 µmol/min/mg (using phenolphthalein diphosphate as substrate, in 2 mM phytate in 50 mM sodium acetate pH 4.0, at 50°C) [Gruninger 2014]; 0.14 µmol/min/mg (using 4-nitrophenyl phosphate as substrate, in 2 mM phytate in 50 mM sodium acetate pH 4.0, at 50°C) [Gruninger 2014]; 0.2 µmol/min/mg (using 1-naphthyl phosphate as substrate, in 2 mM phytate in 50 mM sodium acetate pH 4.0, at 50°C) [Gruninger 2014]; 0.36 µmol/min/mg (using D-fructose 1,6-diphosphate as substrate, in 2 mM phytate in 50 mM sodium acetate pH 4.0, at 50°C) [Gruninger 2014]; 1.65 µmol/min/mg (using ATP as substrate, in 2 mM phytate in 50 mM sodium acetate pH 4.0, at 50°C) [Gruninger 2014]; 310.8 µmol/min/mg (using inositol hexakisphosphate as substrate, in 2 mM phytate in 50 mM sodium acetate pH 4.0, at 50°C) [Gruninger 2014]
pH optimum in Bdellovibrio bacteriovorus: 4 [Gruninger 2014]
pH range in Bdellovibrio bacteriovorus: 3.5-5 (more than 40% activity) [Gruninger 2014]
Temperature optimum in Bdellovibrio bacteriovorus: 50 °C [Gruninger 2014]
Temperature range in Bdellovibrio bacteriovorus: 40-55 °C (more than 60% activity) [Gruninger 2014]
Crystal structure in Bdellovibrio bacteriovorus: hanging drop vapor diffusion method, using 200 mM MgCl2, 100 mM Tris-HCl (pH 7.0), 8-10% (w/v) PEG 8000 [Gruninger 2014]
Cloning in Bdellovibrio bacteriovorus: expressed in Escherichia coli BL21(DE3) cells [Gruninger 2014]
Purification in Bdellovibrio bacteriovorus: HiTrap Ni-IMAC column chromatography and Superdex 200 gel filtration [Gruninger 2014]
Names used in Bdellovibrio bacteriovorus: Bd1204 [Gruninger 2014]; protein tyrosine phosphatase [Gruninger 2014]; PTP [Gruninger 2014]; PTP-like phytase [Gruninger 2014]; PTPLP [Gruninger 2014]

Protein in Trypanosoma cruzi: PLR-1 (Q6JHV2) (isoform PRL-1) [Cuevas 2005]; studied in [Gallo 2011]
Substrates and products in Trypanosoma cruzi: 4-nitrophenyl phosphate + H2O -> 4-nitrophenol + phosphate [Cuevas 2005, Gallo 2011]
Inhibitors (-) in Trypanosoma cruzi: not inhibitory: pentamidine, okadaic acid, sodium fluoride up to 5 mM, EDTA up to 10 mM [Cuevas 2005]; orthovanadate (50% inhibition at 0.075 mM) [Cuevas 2005]; 3-(3,5-dibromo-4-hydroxybenzoyl)-2-ethylbenzofuran-6-sulfonic acid-(4-(thiazol-2-yl-sulfamyl)-phenyl)-amide (a PTP1b inhibitor, inhibit 50% tog the infectivity of Trypanosoma cruzi trypomastigotes) [Gallo 2011]
KM in Trypanosoma cruzi: 0.0008 mM for 4-nitrophenyl phosphate (pH 7.5) [Cuevas 2005]; Michaelis-Menten steady state kinetics with PTP pseudo-substrate 4-nitrophenyl phosphate [Gallo 2011]; 4.5 mM for 4-nitrophenyl phosphate (pH 7.5, 22°C, recombinant enzyme) [Gallo 2011]
kcat in Trypanosoma cruzi: 2.8 s-1 for 4-nitrophenyl phosphate (pH 7.5, 22°C, recombinant enzyme) [Gallo 2011]
Function in Trypanosoma cruzi: evolution (Protein tyrosine phosphatases form a large family of enzymes involved in the regulation of numerous cellular functions in eukaryotes) [Gallo 2011]
Source tissue in Trypanosoma cruzi: amastigote (within the endocytic pathway) [Cuevas 2005]; epimastigote (within the endocytic pathway) [Cuevas 2005]; trypomastigote (within the endocytic pathway) [Cuevas 2005]; epimastigote [Gallo 2011]; trypomastigote [Gallo 2011]
Post-translational modification in Trypanosoma cruzi: enzyme is farnesylated [Cuevas 2005]
Variants in Trypanosoma cruzi: mutantv enzyme lacking C-terminal CAAX motif localizes to the cytoplasm [Cuevas 2005]
Subunits in Trypanosoma cruzi: x * 21000, SDS-PAGE [Cuevas 2005]
Molecular weight in Trypanosoma cruzi: 21000 Da (x * 21000, SDS-PAGE) [Cuevas 2005]
pH optimum in Trypanosoma cruzi: 7.5-8 [Cuevas 2005]; 7.5 (assay at) [Gallo 2011]
Temperature optimum in Trypanosoma cruzi: 22 °C (assay at room temperature) [Gallo 2011]
Cloning in Trypanosoma cruzi: His-tagged enzyme expression in Escherichia coli [Gallo 2011]
Purification in Trypanosoma cruzi: recombinant His-tagged enzyme from Escherichia coli by nickel affinity chromatography [Gallo 2011]
Names used in Trypanosoma cruzi: PRL-1 [Cuevas 2005]; protein tyrosine phosphatase [Gallo 2011]; TcPTP1 [Gallo 2011]

Protein in Entamoeba histolytica: A0A0A1EI83 [Ramirez-Tapia 2015]
Natural substrates and products in Entamoeba histolytica: [a protein]-tyrosine phosphate + H2O -> [a protein]-tyrosine + phosphate [Ramirez-Tapia 2015]
Substrates and products in Entamoeba histolytica: 3-o-methyl fluorescein phosphate + H2O -> 3-o-methyl fluorescein + phosphate [Ramirez-Tapia 2015]
Inhibitors (-) in Entamoeba histolytica: o-vanadate (Na3VO4, complete inhibition at 0.6 mM) [Ramirez-Tapia 2015]; Sodium fluoride (NaF, 30% inhibition at 5 mM, no inhibition at 1-3 mM) [Ramirez-Tapia 2015]
KM in Entamoeba histolytica: Michaelis-Menten kinetics [Ramirez-Tapia 2015]
Function in Entamoeba histolytica: evolution (the pathogenic enzyme EhPRL protein possesses the classical HCX5R catalytic motif of PTPs and the CAAX box characteristic of the PRL family and exhibits 31-32% homology with the three human PRL isoforms) [Ramirez-Tapia 2015]; physiological function (EhPRL may play an important role in the biology and adaptive response of the parasite to the host environment during amoebic liver abscess development, thereby participating in the pathogenic mechanism in humans) [Ramirez-Tapia 2015]
Expression in Entamoeba histolytica: up-regulated (enzyme EhPRL mRNA expression is upregulated in trophozoites interacting with type I collagen, but not with fibronectin, or in trophozoites recovered from amoebic liver abscess) [Ramirez-Tapia 2015]
Localisation in Entamoeba histolytica: cytoplasm [Ramirez-Tapia 2015]; analysis of the cellular localization of EhPRL, overview. EhPRL is localized to the cytoplasm and plasma membrane. When the trophozoites interacts with collagen, EhPRL relocalizes over time to vesicle-like structures. Interaction with fibronectin increases the presence of the enzyme in the cytoplasm [Ramirez-Tapia 2015]; plasma membrane [Ramirez-Tapia 2015]; vesicle [Ramirez-Tapia 2015]
Source tissue in Entamoeba histolytica: amoeba [Ramirez-Tapia 2015]; trophozoite (EhPRL mRNA expression is upregulated when the trophozoites interacted with collagen but not with fibronectin. Trophozoites recovered from amoebic liver abscesses show higher EhPRL mRNA expression levels than normal trophozoites) [Ramirez-Tapia 2015]
Subunits in Entamoeba histolytica: monomer (1 * 28000, recombinant His-tagged enzyme, SDS-PAGE) [Ramirez-Tapia 2015]
Molecular weight in Entamoeba histolytica: 28000 Da (recombinant His-tagged enzyme, gel filtration) [Ramirez-Tapia 2015]
pH optimum in Entamoeba histolytica: 6 [Ramirez-Tapia 2015]
Temperature optimum in Entamoeba histolytica: 37 °C (assay at) [Ramirez-Tapia 2015]
Cloning in Entamoeba histolytica: gene ehprl, RT-PCR cloning, DNA and amino acid sequence determination and analysis, recombinant expression of His-tagged enzyme in Escherichia coli strain BL21(DE3) pLyS [Ramirez-Tapia 2015]
Purification in Entamoeba histolytica: recombinant His-tagged enzyme from Escherichia coli strain BL21 (DE3) pLyS cell-free extract by nickel affinity chromatography and dialysis [Ramirez-Tapia 2015]
Names used in Entamoeba histolytica: EhPRL [Ramirez-Tapia 2015]; PRL [Ramirez-Tapia 2015]; protein tyrosine phosphatase [Ramirez-Tapia 2015]; PTP [Ramirez-Tapia 2015]

Protein in Staphylococcus aureus: LMW-PTP, isozymes PtpA and PtpB [Soulat 2002]; two low-molecular-weight protein tyrosine phosphatases, PtpA and PtpB [Vega 2011]
Substrates and products in Staphylococcus aureus: PtpA, PtpB act specifically on phosphotyrosine residues [Soulat 2002]; p-nitrophenyl phosphate + H2O -> p-nitrophenol + phosphate [Soulat 2002]
Inhibitors (-) in Staphylococcus aureus: N-ethylmaleimide (both isozymes, 50% inhibition at 7 mM) [Soulat 2002]; sodium orthovanadate (both isozymes, 50% inhibition at 3 mM) [Soulat 2002]; inhibitor design using the crystal structure of PtpA, overview [Vega 2011]
KM in Staphylococcus aureus: 1.2 mM for 4-nitrophenyl phosphate (pH 6.2, 37°C, PtpA) [Soulat 2002]; 1.5 mM for 4-nitrophenyl phosphate (pH 6.2, 37°C, PtpB) [Soulat 2002]
Specific activity in Staphylococcus aureus: 1.4 µmol/min/mg (pH 6.2, 37°C, PtpB) [Soulat 2002]; 33.6 µmol/min/mg (pH 6.2, 37°C, PtpA) [Soulat 2002]
Function in Staphylococcus aureus: Asp120 has an essentiality function as the general acid. Two adjacent tyrosine residues, Tyr122 and Tyr123, contribute to the deepening of the active-site pocket. Genetic deletion of ptpA or ptpB does not affect in vitro growth or cell wall integrity [Vega 2011]; physiological function (PtpA is not essential for in vitro growth) [Vega 2011]
Variants in Staphylococcus aureus: D120A (site-directed mutagenesis, the mutation abrogates activity of PtpA with the artificial phosphatase substrate 4-nitrophenol phosphate, confirming its essentiality for function) [Vega 2011]; genetic deletion of ptpA or ptpB does not affect in vitro growth or cell wall integrity [Vega 2011]
Subunits in Staphylococcus aureus: PtpA adopts a single domain, alpha/beta fold with a central four-stranded parallel beta-sheet providing the scaffold for the active site, analysis of the PtpA structural relations within the PTP family, and sequence comparison with the human isozymes, overview [Vega 2011]
pH optimum in Staphylococcus aureus: 6.2 (PtpA) [Soulat 2002]
pH range in Staphylococcus aureus: 5.7-6.5 (PtpB) [Soulat 2002]
Temperature optimum in Staphylococcus aureus: 40 °C (PtpA, PtpB) [Soulat 2002]
Crystal structure in Staphylococcus aureus: isozyme PtpA with a peptide bound in the active site mimicking a phosphotyrosine substrate, X-ray diffraction structure determination and analysis at 1.0 A resolution [Vega 2011]
Purification in Staphylococcus aureus: recombinant protein expressed in Escherichia coli [Soulat 2002]
Names used in Staphylococcus aureus: PtpA [Soulat 2002, Vega 2011]; PtpB [Soulat 2002, Vega 2011]; protein tyrosine phosphatase [Vega 2011]

Protein in Streptococcus pneumoniae D39: A0A0H2ZQ64 [Ahmad 2018]
Natural substrates and products in Streptococcus pneumoniae D39: [a protein]-tyrosine phosphate + H2O -> [a protein]-tyrosine + phosphate [Ahmad 2018]
Substrates and products in Streptococcus pneumoniae D39: 4-nitrophenyl phosphate + H2O -> 4-nitrophenol + phosphate [Ahmad 2018]; DADE(pY)LIPQQG + H2O -> DADEYLIPQQG + phosphate (phosphopeptide-2) [Ahmad 2018]; END(pY)INASL + H2O -> ENDYINASL + phosphate (phosphopeptide-1) [Ahmad 2018]; Spd1837 has activity against two phosphotyrosine-containing peptides, phosphopeptide-1 (END(pY)INASL) and phosphopeptide-2 (DADE(pY)LIPQQG), as the mutant protein Spd1837C8S lacks activity against these two phosphotyrosine-containing phosphopeptides [Ahmad 2018]
Inhibitors (-) in Streptococcus pneumoniae D39: iodoacetic acid [Ahmad 2018]; sodium orthovanadate [Ahmad 2018]
KM in Streptococcus pneumoniae D39: Michaelis-Menten kinetics [Ahmad 2018]; 8 mM for 4-nitrophenyl phosphate (recombinant enzyme, pH 7.0, 37°C) [Ahmad 2018]
Variants in Streptococcus pneumoniae D39: C8S (site-directed mutagenesis, mutation in the putative active site cysteine, almost inactive enzyme mutant) [Ahmad 2018]
Subunits in Streptococcus pneumoniae D39: monomer (1 * 15800, recombinant enzyme, SDS-PAGE) [Ahmad 2018]
Molecular weight in Streptococcus pneumoniae D39: 15800 Da (recombinant enzyme, gel filtration) [Ahmad 2018]
pH optimum in Streptococcus pneumoniae D39: 7 (assay at) [Ahmad 2018]
pH range in Streptococcus pneumoniae D39: 5-9.5 (activity range, profile overview) [Ahmad 2018]
Temperature optimum in Streptococcus pneumoniae D39: 37 °C (assay at) [Ahmad 2018]
Temperature range in Streptococcus pneumoniae D39: 30-50 °C (activity range, profile overview) [Ahmad 2018]
Cloning in Streptococcus pneumoniae D39: gene SPD_1837, recombinant expression in Escherichia coli strain BL21(DE3) [Ahmad 2018]
Names used in Streptococcus pneumoniae D39: LMWPTP [Ahmad 2018]; low molecular weight protein tyrosine phosphatase [Ahmad 2018]; protein tyrosine phosphatase [Ahmad 2018]; PTP [Ahmad 2018]; Spd1837 [Ahmad 2018]; SPD_1837 [Ahmad 2018]

Protein in Mammalia: transmembrane and cytosolic isozymes [Peters 2003]; low molecular weight enzyme subfamily, overview [Raugei 2002]; studied in [Bixby 2001]
Reaction and mechanism in Mammalia: [a protein]-tyrosine phosphate + H2O = [a protein]-tyrosine + phosphate (comparison of kinetic properties of different transmembrane and cytosolic isozymes) [Peters 2003]; [a protein]-tyrosine phosphate + H2O = [a protein]-tyrosine + phosphate (mechanism, overview) [Bixby 2001]
Natural substrates and products in Mammalia: possible specific substrate is p190Rho-GAP [Raugei 2002]; physiological substrates, overview [Bixby 2001]
Activators (+) in Mammalia: activation of enzyme after treatment with platelet derived growth factor, overview [Raugei 2002]
Specific activity in Mammalia: kinetic properties of 9 different cytosolic and transmembrane isozymes [Peters 2003]; regulation of enzyme by redox mechanism, overview [Raugei 2002]
Localisation in Mammalia: cytoskeleton (associated to) [Raugei 2002]; cytosol [Raugei 2002]; membrane (associated to plasma membrane) [Raugei 2002]; overview [Raugei 2002]; membrane (receptor tyrosine phosphatases, overview on structure and membrane orientation) [Bixby 2001]
Post-translational modification in Mammalia: phosphoprotein (regulation of enzyme activity by phosphorylation at T132, physiological effects, overview) [Raugei 2002]
Subunits in Mammalia: x * 18000, all known members of enzyme subfamily, overview [Raugei 2002]; three-dimensional structure model [Raugei 2002]; for receptor enzymes, ligand binding leads to dimerizationand activation, overview [Bixby 2001]
Molecular weight in Mammalia: 18000 Da (x * 18000, all known members of enzyme subfamily, overview) [Raugei 2002]
pH range in Mammalia: pH-dependence of kinetic parameters [Peters 2003]
Names used in Mammalia: LMW-PTP [Raugei 2002]

Protein in Bracoviriform demolitoris: studied in [Suderman 2008]; gene ptp-H2 [Eum 2010]
Natural substrates and products in Bracoviriform demolitoris: PTP-H2 functions as an inhibitor of phagocytosis, PTP-H2 mediates cell death of infected Sf-21 cells, expression of PTP-H2 triggers mitochondrial membrane depolarisation and caspase-dependent apoptosis [Suderman 2008]
Substrates and products in Bracoviriform demolitoris: phosphotyrosine + H2O -> tyrosine + phosphate [Suderman 2008]; ENDpYINASL + H2O -> ENDYINASL + phosphate [Eum 2010]; no activity with DADEpYLIPQQG, poor activity with 4-nitrophenyl phosphate [Eum 2010]
Metals and ions in Bracoviriform demolitoris: Ca2+ (increases the enzyme activity) [Eum 2010]; divalent cations Zn2+, Ca2+, Mg2+, and Mn2+ have little or no negative effect on activity [Eum 2010]
Inhibitors (-) in Bracoviriform demolitoris: Cu2+ [Eum 2010]; heparin [Eum 2010]; the enzyme activity is diminished by increasing acetate buffer ionic strength, but PTP-H2 is unaffected by tetramisole and levamisole, as well as by okadaic acid, sodium fluoride and sodium citrate [Eum 2010]; vanadate [Eum 2010]
Function in Bracoviriform demolitoris: PTP-H2 expression is restricted to hemocytes in Microplitis demolitor bracovirus -infected hosts [Eum 2010]
Source tissue in Bracoviriform demolitoris: localization in host hemocytes following infection by Microplitis demolitor bracovirus [Eum 2010]
Variants in Bracoviriform demolitoris: C236A (inactive mutant) [Suderman 2008]; C236S (site-directed mutagenesis, mutant PTP-H2C236S, the non-fusion mutant has almost no enzymatic activity, while the thioredoxin-fusion form has low levels of activity) [Eum 2010]
pH optimum in Bracoviriform demolitoris: 4 [Eum 2010]
Temperature optimum in Bracoviriform demolitoris: 26 °C [Eum 2010]
Cloning in Bracoviriform demolitoris: gene ptp-H2, DNA and amino acid sequence determination and analysis, recombinant expression of His-tagged wild-type and mutant PTP-H2 in Escherichia coli cells as non-fusion or thioredoxinfusion proteins [Eum 2010]
Purification in Bracoviriform demolitoris: recombinant His-tagged wild-type and mutant PTP-H2 from Escherichia coli cells by nickel affinity chromatography [Eum 2010]
Names used in Bracoviriform demolitoris: protein tyrosine phosphatase-H2 [Suderman 2008]; PTP-H2 [Suderman 2008, Eum 2010]

Protein in Zea mays: B4FJN0 [Li 2012]
Substrates and products in Zea mays: 4-nitrophenyl phosphate + H2O -> 4-nitrophenol + phosphate [Li 2012]; [EGF receptor]-tyrosine1018 phosphate + H2O -> [EGF receptor]-tyrosine1018 + phosphate (highest activity) [Li 2012]
Metals and ions in Zea mays: not influenced by Ca2+, Mg2+, and Mn2+ [Li 2012]
Inhibitors (-) in Zea mays: dithiothreitol (complete inhibition at 1.8 mM) [Li 2012]; shows no sensitivity to H2O2 [Li 2012]; PAO (complete inhibition at 0.0.5 mM) [Li 2012]
Specific activity in Zea mays: 2110 µmol/min/mg (crude extract, at pH and °C) [Li 2012]; 580000 µmol/min/mg (after 1611fold purification, at pH and °C) [Li 2012]
Function in Zea mays: physiological function (the enzyme functions in redox signaling) [Li 2012]
Localisation in Zea mays: chloroplast [Li 2012]; nucleus (he enzyme migrates from chloroplasts to nuclei in response to an oxidative stimulus) [Li 2012]
Source tissue in Zea mays: coleoptile [Li 2012]
Subunits in Zea mays: x * 42000, SDS-PAGE [Li 2012]
Molecular weight in Zea mays: 42000 Da (x * 42000, SDS-PAGE) [Li 2012]
pH optimum in Zea mays: 5 [Li 2012]
Cloning in Zea mays: expressed in Saccharomyces cerevisiae and Arabidopsis thaliana [Li 2012]
Purification in Zea mays: DEAE column column chromatography, SP Sepharose column chromatography, Sephacryl S-200 gel filtration, and Sephacryl S-300 gel filtration [Li 2012]
Names used in Zea mays: protein tyrosine phosphatase [Li 2012]; PTPase [Li 2012]; reductant-inhibited PTPase1 [Li 2012]; RIP1 [Li 2012]

Protein in Schizosaccharomyces pombe: studied in [Madrid 2007]; stp1 (P41893) [Hengge 2015]
Reaction and mechanism in Schizosaccharomyces pombe: [a protein]-tyrosine phosphate + H2O = [a protein]-tyrosine + phosphate (for both alkyl and aryl substrates, including the activated substrate 4-nitrophenyl phosphate with its particularly good leaving group, general acid catalysis in PTPs is highly efficient and fully neutralizes the leaving group in the transition state. Mutating the conserved aspartic acid to glutamine causes the expected reductions in rate of several orders of magnitude and loss of the basic limb in pH-rate profiles, kinetic isotope effects, general acid catalysis mechanism, overview) [Hengge 2015]
Natural substrates and products in Schizosaccharomyces pombe: [a protein]-tyrosine phosphate + H2O -> [a protein]-tyrosine + phosphate [Hengge 2015]
Substrates and products in Schizosaccharomyces pombe: phosphorylated mitogen-activated protein kinase Pmk1p + H2O -> mitogen-activated protein kinase Pmk1p + phosphate [Madrid 2007]; Stp1 is a low molecular weight cytosolic acid phosphatase or phosphotyrosine protein phosphatase [Hengge 2015]
KM in Schizosaccharomyces pombe: kinetic isotope effects. In the Stp reaction protonation of the leaving group lags behind P-O bond cleavage, evidenced by the small normal 15(V/K) values indicating a partial negative charge on the leaving group, as well as the more normal 18(V/K)bridge KIEs. The active form of the substrate is the dianion [Hengge 2015]
Function in Schizosaccharomyces pombe: evolution (the enzyme is a member of the PTP superfamily. The Trp residue is highly conserved in the PTP family and is one of the residues in the flexible loop that bears the general acid) [Hengge 2015]; phosphatases do not alter the transition state for phosphoryl transfer [Hengge 2015]
Localisation in Schizosaccharomyces pombe: cytoplasm [Madrid 2007]; cytosol [Hengge 2015]
Purification in Schizosaccharomyces pombe: glutathione-Sepharose chromatography and Ni2+-NTA-agarose chromatography [Madrid 2007]
Names used in Schizosaccharomyces pombe: Pmp1p [Madrid 2007]; Pyp1p [Madrid 2007]; Pyp2p [Madrid 2007]; Low molecular weight phosphotyrosine protein phosphatase (UniProt) [Hengge 2015]; protein tyrosine phosphatase [Hengge 2015]; protein-tyrosine phosphatase [Hengge 2015]; PTP [Hengge 2015]; Stp1 [Hengge 2015]

Protein in Periplaneta americana: studied in [Oliveira 2006]
Substrates and products in Periplaneta americana: beta-naphthyl phosphate + H2O -> beta-naphthol + phosphate [Oliveira 2006]; little or no effect on the residues of phosphoserine or phosphothreonine [Oliveira 2006]; p-nitrophenyl phosphate + H2O -> p-nitrophenol + phosphate [Oliveira 2006]; phosphotyrosine + H2O -> tyrosine + phosphate [Oliveira 2006]
Inhibitors (-) in Periplaneta americana: Ammonium molybdate (4% residual activity in ovary and no activity in haemolymph at 1 mM) [Oliveira 2006]; Na+/K+ tartrate (20% residual activity in ovary and 2% residual activity in haemolymph at 10 mM) [Oliveira 2006]; NaF (16% residual activity in ovary and no activity in haemolymph at 10 mM) [Oliveira 2006]; phosphate (38% residual activity in ovary and 3% residual activity in haemolymph at 10 mM) [Oliveira 2006]; sodium orthovanadate (20% residual activity in ovary and 13% residual activity in haemolymph at 0.1 mM) [Oliveira 2006]
Localisation in Periplaneta americana: vesicular fraction (acid phosphatase is localized in small peripheral vesicles in the oocyte, but not inside yolk granules) [Oliveira 2006]
Source tissue in Periplaneta americana: hemolymph [Oliveira 2006]; ovary [Oliveira 2006]
Molecular weight in Periplaneta americana: 70000 Da (SDS-PAGE) [Oliveira 2006]
pH optimum in Periplaneta americana: 4 [Oliveira 2006]
pH range in Periplaneta americana: 3.5-4 [Oliveira 2006]
Temperature optimum in Periplaneta americana: 44 °C [Oliveira 2006]
pH stability in Periplaneta americana: 5 (at pH values of 5.0 or higher a strong decrease in phosphatase activity is observed) [Oliveira 2006]
Names used in Periplaneta americana: acid tyrosine phosphatase [Oliveira 2006]

Protein in Streptococcus pyogenes serotype M28: Q48VV6 (M1SF370 genome) [Kant 2015]
Natural substrates and products in Streptococcus pyogenes serotype M28: [a protein]-tyrosine phosphate + H2O -> [a protein]-tyrosine + phosphate [Kant 2015]; [epidermal growth factor receptor]-tyrosine phosphate + H2O -> [epidermal growth factor receptor]-tyrosine + phosphate [Kant 2015]
Substrates and products in Streptococcus pyogenes serotype M28: 4-nitrophenyl phosphate + H2O -> 4-nitrophenol + phosphate [Kant 2015]; enzyme SP-PTP does not dephosphorylate the C-terminal fragment of EGFR with intact catalytic domain in vitro. SP-PTP possesses a tyrosine phosphatase activity that varies based on the type of substrates and reaction conditions. Enzyme SP-PTP also possesses Ser/Thr phosphatase activity dephosphorylating the autophosphorylated SP-STKK, i.e. the kinase domain of kinase SP-STK [Kant 2015]
KM in Streptococcus pyogenes serotype M28: Michaelis-Menten and Lineweaver-Burk kinetics [Kant 2015]
Function in Streptococcus pyogenes serotype M28: evolution (group A Streptococcus (GAS) Streptococcus pyogenes is a human pathogen that causes high morbidity and mortality. GAS lacks a gene encoding tyrosine kinase but contains one encoding tyrosine phosphatase (SP-PTP). SP-PTP falls into the category of low-molecular weight PTPases (LMW PTPases)) [Kant 2015]; malfunction (absence of SP-PTP and SP-PTP enzymatic activity adversely affects GAS cell morpholog, the slow growth of M1T1DELTAPTP is associated with defective cell divisiony. The GAS mutant lacking SP-PTP poorly adheres to and invades human respiratory cells and affects in vivo phosphorylation events in human respiratory cells, phenotype) [Kant 2015]; physiological function (SP-PTP is a secretory protein tyrosine phosphatase and plays a crucial role in group A Streptococcus (GAS) growth. As a group A Streptococcus, Streptococcus pyogenes is a human pathogen that causes high morbidity and mortality. It lacks a gene encoding tyrosine kinase but contains one encoding tyrosine phosphatase (SP-PTP). Enzymatically active SP-PTP plays a crucial role in cell division, the function of SP-PTP is physiologically relevant for GAS growth and cell division. SP-PTP is essential for GAS virulence) [Kant 2015]
Expression in Streptococcus pyogenes serotype M28: up-regulated (the expression of SP-PTP is highly upregulated in the group A Streptococcus population within the host cell) [Kant 2015]
Variants in Streptococcus pyogenes serotype M28: A-549 human lung cells infected with group A Streptococcus (GAS) mutants lacking enzyme SP-PTP display increased Ser-/Thr-/Tyr-phosphorylation. Generation of Streptoccocus pyogenes mutant lacking the ptp-(Spy_0036) gene derived from the Type M1 M1T15448 strain by allelic replacement [Kant 2015]
Subunits in Streptococcus pyogenes serotype M28: x * 16954, sequence calculation, x * 19000, recombinant enzyme, SDS-PAGE [Kant 2015]
Cloning in Streptococcus pyogenes serotype M28: gene SPy_0036, quantitative real time PCR expression analysis, recombinant expression of His-tagged wild-type and mutant enzymes in Escherichia coli [Kant 2015]
Purification in Streptococcus pyogenes serotype M28: recombinant His-tagged wild-type and mutant enzymes from Escherichia coli [Kant 2015]
Names used in Streptococcus pyogenes serotype M28: LMW PTPase [Kant 2015]; low-molecular weight PTPase [Kant 2015]; cf. EC 3.1.3.16 [Kant 2015]; orphan protein tyrosine phosphatase [Kant 2015]; SPy_0036 [Kant 2015]

Protein in Ovis aries: studied in [Hernandez-Hernandez 1997]
Substrates and products in Ovis aries: phosphotyrosine + H2O -> tyrosine + phosphate [Hernandez-Hernandez 1997]
Activators (+) in Ovis aries: polylysine (activation) [Hernandez-Hernandez 1997]; protamine (activation) [Hernandez-Hernandez 1997]; spermidine (activation) [Hernandez-Hernandez 1997]; spermine (activation) [Hernandez-Hernandez 1997]
Inhibitors (-) in Ovis aries: DTT (inhibition of cytosolic enzyme form) [Hernandez-Hernandez 1997]; heparin [Hernandez-Hernandez 1997]; HgCl2 [Hernandez-Hernandez 1997]; iodoacetic acid [Hernandez-Hernandez 1997]; L-Tartrate (no inhibition of platelet enzyme) [Hernandez-Hernandez 1997]; Mn2+ (no inhibition of platelet enzyme) [Hernandez-Hernandez 1997]; unaffected by EDTA [Hernandez-Hernandez 1997]; NaF (no inhibition of platelet enzyme) [Hernandez-Hernandez 1997]
Localisation in Ovis aries: cytosol (85-95% membrane-bound, 5-15% cytosolic) [Hernandez-Hernandez 1997]; plasma membrane (85-95% membrane-bound, 5-15% cytosolic) [Hernandez-Hernandez 1997]
Source tissue in Ovis aries: platelet [Hernandez-Hernandez 1997]

References:
[Hernandez-Hernandez 1997] Hernandez-Hernandez, A.; Sanchez-Yague, J.; Martin-Valmaseda, E.M.; Llaniloo, M. Characterization of phosphotyrosine phosphatase activity in sheep platelets: amphiphilic and hydrophilic forms (1997), Comp. Biochem. Physiol. B, 117, 437-444.
[Peters 2003] Peters, G.H.; Branner, S.; Moller, K.B.; Andersen, J.N.; Moller, N.P.H. Enzyme kinetic characterization of protein tyrosine phosphatases (2003), Biochimie, 85, 527-534.
[Raugei 2002] Raugei, G.; Ramponi, G.; Chiarugi, P. Low molecular weight protein tyrosine phosphatases: small, but smart (2002), Cell. Mol. Life Sci., 59, 941-949.
[Bixby 2001] Bixby, J.L. Ligands and signaling through receptor-type tyrosine phosphatases (2001), IUBMB Life, 51, 157-163.
[Soulat 2002] Soulat, D.; Vaganay, E.; Duclos, B.; Genestier, A.L.; Etienne, J.; Cozzone, A.J. Staphylococcus aureus contains two low-molecular-mass phosphotyrosine protein phosphatases (2002), J. Bacteriol., 184, 5194-5199.
[Cuevas 2005] Cuevas, I.C.; Rohloff, P.; Sanchez, D.O.; Docampo, R. Characterization of farnesylated protein tyrosine phosphatase TcPRL-1 from Trypanosoma cruzi (2005), Eukaryot. Cell, 4, 1550-1561.
[Oliveira 2006] Oliveira, D.M.; Machado, E.A. Characterization of a tyrosine phosphatase activity in the oogenesis of Periplaneta americana (2006), Arch. Insect Biochem. Physiol., 63, 24-35.
[Madrid 2007] Madrid, M.; Nunez, A.; Soto, T.; Vicente-Soler, J.; Gacto, M.; Cansado, J. Stress-activated protein kinase-mediated down-regulation of the cell integrity pathway mitogen-activated protein kinase Pmk1p by protein phosphatases (2007), Mol. Biol. Cell, 18, 4405-4419.
[Suderman 2008] Suderman, R.J.; Pruijssers, A.J.; Strand, M.R. Protein tyrosine phosphatase-H2 from a polydnavirus induces apoptosis of insect cells (2008), J. Gen. Virol., 89, 1411-1420.
[Gallo 2011] Gallo, G.; Ramos, T.C.; Tavares, F.; Rocha, A.A.; Machi, E.; Schenkman, S.; Bahia, D.; Pesquero, J.B.; Wuertele, M. Biochemical characterization of a protein tyrosine phosphatase from Trypanosoma cruzi involved in metacyclogenesis and cell invasion (2011), Biochem. Biophys. Res. Commun., 408, 427-431.
[Eum 2010] Eum, J.H.; Bottjen, R.C.; Pruijssers, A.J.; Clark, K.D.; Strand, M.R. Characterization and kinetic analysis of protein tyrosine phosphatase-H2 from Microplitis demolitor bracovirus (2010), Insect Biochem. Mol. Biol., 40, 690-698.
[Vega 2011] Vega, C.; Chou, S.; Engel, K.; Harrell, M.E.; Rajagopal, L.; Grundner, C. Structure and substrate recognition of the Staphylococcus aureus protein tyrosine phosphatase PtpA (2011), J. Mol. Biol., 413, 24-31.
[Li 2012] Li, B.; Zhao, Y.; Liang, L.; Ren, H.; Xing, Y.; Chen, L.; Sun, M.; Wang, Y.; Han, Y.; Jia, H.; Huang, C.; Wu, Z.; Jia, W. Purification and characterization of ZmRIP1, a novel reductant-inhibited protein tyrosine phosphatase from maize (2012), Plant Physiol., 159, 671-681.
[Gruninger 2014] Gruninger, R.J.; Thibault, J.; Capeness, M.J.; Till, R.; Mosimann, S.C.; Sockett, R.E.; Selinger, B.L.; Lovering, A.L. Structural and biochemical analysis of a unique phosphatase from Bdellovibrio bacteriovorus reveals its structural and functional relationship with the protein tyrosine phosphatase class of phytase (2014), PLoS ONE, 9, e94403.
[Hengge 2015] Hengge, A.C. Kinetic isotope effects in the characterization of catalysis by protein tyrosine phosphatases (2015), Biochim. Biophys. Acta, 1854, 1768-1775 .
[Ramirez-Tapia 2015] Ramirez-Tapia, A.L.; Baylon-Pacheco, L.; Espiritu-Gordillo, P.; Rosales-Encina, J.L. Characterization of the protein tyrosine phosphatase PRL from Entamoeba histolytica (2015), Exp. Parasitol., 159, 168-182 .
[Ahmad 2018] Ahmad, Z.; Morona, R.; Standish, A.J. In vitro characterization and identification of potential substrates of a low molecular weight protein tyrosine phosphatase in Streptococcus pneumoniae (2018), Microbiology, 164, 697-703 .
[Kant 2015] Kant, S.; Agarwal, S.; Pancholi, P.; Pancholi, V. The Streptococcus pyogenes orphan protein tyrosine phosphatase, SP-PTP, possesses dual specificity and essential virulence regulatory functions (2015), Mol. Microbiol., 97, 515-540 .